# LexA regulon

Organism: Burkholderia cepacia AMMD
Source: RegPrecise 3
Regulator type: Transcription factor
Regulation mode: repressor
Size: 14 genes in 9 operons
Method: comparative genomics reconstruction; positions are relative to the first gene's start codon

Regulated operons:
Operon PF04055
  Site: TACTGTATAAATATACAGTA at -34 (score 6.5)
  PF04055 (Bamb_0942): DNA repair photolyase
Operon PF10616-PF00589
  Site: TACTGTATGTTTGTACAGTA at -89 (score 6.2)
  PF10616 (Bamb_4970): Protein of unknown function DUF2471
  PF00589 (Bamb_4969): Predicted integrase/recombinase
Operon uvrA
  Site: AACTGTATGAATATACAGTA at -57 (score 6.2)
  uvrA (Bamb_6248): Excinuclease ABC subunit A
Operon lexA
  Sites: TACTGTATAAAAATACAGCT at -45 (score 5.9); CACTGTCTATCCATACAGTT at -25 (score 5.8)
  lexA (Bamb_1496): SOS-response repressor and protease LexA (EC 3.4.21.88)
Operon recA-recX
  Site: CACTGTTTTTTTATACAGTG at -93 (score 6)
  recA (Bamb_2699): Recombinase A
  recX (Bamb_2698): Regulatory protein RecX
Operon BPSS1334
  Site: TACTGGATTTATGAACAGTG at -29 (score 5.3)
  BPSS1334 (Bamb_3559): Conserved hypothetical protein
Operon imuA-imuB-dnaE2
  Site: TACTGTATATCCATACAGTT at -32 (score 6.1)
  imuA (Bamb_2888): Predicted RecA/RadA recombinase
  imuB (Bamb_2887): DNA polymerase-like protein PA0670
  dnaE2 (Bamb_2886): DNA polymerase III alpha subunit (EC 2.7.7.7)
Operon dinB
  Site: CACTGTGTTTTTGTACAGTA at -4 (score 5.9)
  dinB (Bamb_2179): DNA polymerase IV (EC 2.7.7.7)
Operon PF08774-PF06733
  Site: ACCTGTACAAACGTACAGTG at -30 (score 5.4)
  PF08774 (Bamb_3800): Hypothetical protein, restriction endonuclease-like VRR-NUC domain
  PF06733 (Bamb_3801): DinG family ATP-dependent helicase CPE1197

Biological process: SOS response
Effector: DNA damage
Regulator family: LexA
Regulator locus tag: Bamb_1496
Regulog: LexA - Burkholderia
